Possible Homo sapiens genes, matched automatically to the figure's text: NUDT15, TPMT, GMPS

Caption: Scheme of the thiopurine biotransformation pathway. Explanation of abbreviations: AZA—azathioprine; GST—glutathione S-transferase; 6MP—6-mercaptopurine; XOD—xanthine oxidase/dehydrogenase; 6TUA—6-thiouric acid; TPMT—thiopurine methyltransferase; 6MMP—6-methylmercaptopurine; HPRT—hypoxanthine phosphoribosyltransferase; 6TIMP—6-thioinosine monophosphate; IMPDH—inosine monophosphate dehydrogenase; 6MMPR—6-methylmercaptopurine ribonucleotide; GMPS—guanosine monophosphate synthetase; 6TGN—6-thioguanine nucleotides; 6TGMP—6-thioguanosine monophosphate; 6TGDP—6-thio-guanosine diphosphate; 6TdGMP—6-thio-deoxyguanosine monophosphate; 6TdGDP—6-thiodeoxyguanosine diphosphate; 6TdGTP—6-thio-deoxyguanosine triphosphate; 6TGTP—6-thioguanosine triphosphate; NUDT15—nudix hydrolase motif 15.
Paper: Cytotoxicity of Thiopurine Drugs in Patients with Inflammatory Bowel Disease. Oliwia Zakerska-Banaszak, et al. Toxics. 2022 Apr;10(4):151. PMC9026123, F1
Pathway figure: Cytotoxicity of Thiopurine Drugs in Patients with Inflammatory Bowel Disease
